MNXR192093: CDP-choline:N-acylsphingosine cholinephosphotransferase

Reaction: CDP-choline + Ceramide = CMP + Sphingomyelin
Not balanced or not checked.
Compounds:
- CDP-choline (MNXM1103046; chebi:58779), C14H25N4O11P2, charge -1, SMILES C[N+](C)(C)CCOP(=O)([O-])OP(=O)([O-])OC[C@H]1O[C@@H](N2C=CC(N)=NC2=O)[C@H](O)[C@@H]1O
- Ceramide (MNXM1105911; seedM:cpd00167), C19H36NO3*, charge 0, SMILES [*]C(=O)N[C@@H](CO)[C@H](O)/C=C/CCCCCCCCCCCCC
- CMP (MNXM1103302; chebi:60377), C9H12N3O8P, charge -2, SMILES NC1=NC(=O)N([C@@H]2O[C@H](COP(=O)([O-])[O-])[C@@H](O)[C@H]2O)C=C1
- Sphingomyelin (MNXM1107931; seedM:cpd00431), C24H48N2O6P*, charge 0, SMILES [*]C(=O)N[C@@H](COP(=O)([O-])OCC[N+](C)(C)C)[C@H](O)/C=C/CCCCCCCCCCCCC
EC numbers: 2.7.8.3 (ceramide cholinephosphotransferase)

The same reaction in each source database:
- ModelSEED rxn01381 (CDP-choline:N-acylsphingosine cholinephosphotransferase; CDPcholine:N-acylsphingosine cholinephosphotransferase; R01891): Ceramide + CDPcholine = CMP + H+ + Sphingomyelin
